Regulon: HomR regulon
Species: Streptococcus sanguinis SK36
Database: RegPrecise 3
Biological process: Methionine metabolism; Cysteine metabolism
Effector: O-acetyl-L-serine
Regulator family: LysR
Regulog: HomR - Streptococcaceae
Regulator type: Transcription factor
Regulation mode: activator
Size: 2 genes in 1 operons
Method: comparative genomics reconstruction; positions are relative to the first gene's start codon

Regulated operons:
Operon metE-metF
  Sites: GTCATAATTTCTACCTATAGC at -182 (score 5.3); GTTATAGTTTTAGACTATATC at -99 (score 5.2)
  metE (SSA_0416): 5-methyltetrahydropteroyltriglutamate--homocysteine methyltransferase (EC 2.1.1.14)
  metF (SSA_0417): 5,10-methylenetetrahydrofolate reductase (EC 1.5.1.20)
